Hepatocyte growth factor receptor signaling
Rattus norvegicus pathway, WikiPathways WP94
This pathway was inferred from Homo sapiens pathway WP313(r21339)] with a 92% conversion rate.
Classified as: Rho/Rac/Cdc42 mediated signaling pathway; scatter factor/hepatocyte growth factor signaling pathway; hepatocyte

Signaling pathway of the Hepatocyte Growth Factor Receptor (Homo sapiens) also know as C-Met. The C-Met activation results in the stimulation of a variety of intracellular signalling pathways, which regulate several processes such as: motility, migration, proliferation and invasion.

Converted to human by GenMAPP.org

Interactions:
- Hgf binds Met (PMID 22128289)
- Ptpn11 leads to Hras
- Hras leads to Raf1
- Raf1 leads to (Map2k2, Map2k1)
- (Map2k2, Map2k1) leads to (Mapk1, Mapk3)
- (Mapk1, Mapk3) leads to (Jun, Fos)
- (Mapk1, Mapk3) leads to Elk1
- (Jun, Fos) leads to Transcription of Cox2
- Transcription of Cox2 leads to Anoikis
- Elk1 leads to Trancription
- Trancription leads to Changes in Cytoskeleton and Cell mobility
- Ptk2 leads to PIK3CA
- PIK3CA leads to Stat3 (dashed line)
- PIK3CA leads to AKT Pathway (inhibited by Pten, Gab1)
- Stat3 leads to Trancription
- AKT Pathway leads to Pak1
- Pak1 inhibits Anoikis
- Gab1 leads to Crk
- Gab1 leads to Crkl
- Crk leads to Map4k1
- Map4k1 leads to Mapk8
- Mapk8 leads to Transcription
- Transcription leads to Anoikis
- Crkl leads to Map4k1
- Crkl leads to RAPGEF1
- Crkl leads to Dock1
- RAPGEF1 leads to Rap1a
- Dock1 leads to RAC1 pathway
- (Rap1b, Rap1a) leads to (Mapk1, Mapk3)
- Rap1b leads to CDC42 pathway
- RHO pathway leads to Changes in Cytoskeleton and Cell mobility

Also drawn, without a connecting line: Sos1; Grb2; Pxn {P}; Ptk2 {P}; Ptk2b; Src; Rasa1 {P}

Genes and proteins (34): Rapgef1, Raf1, Rap1b, Src, Ptk2, Crk, Ptk2b, Pxn, Gab1, Pten, Hgf, Map2k2, Rasa1, Map4k1, Met, Map2k1, Itga1, Elk1, Rap1a, Mapk1, Pak1, Mapk8, Pik3ca, Crkl, Stat3, Hras, Sos1, Jun, Grb2, Itgb1, Dock1, Ptpn11, Mapk3, Fos

Diagram labels: Extracellular; AP-1; Cytoplasm
Notes on components:
- Sos1: Son of sevenless homolog 1 (Drosophila) (predicted)
- Dock1: Interim Symbol: Dock1 predicted and Name: dedicator of cyto-kinesis 1 (predicted)
References:
- Organ SL et al. (2011) An overview of the c-MET signaling pathway. Ther Adv Med Oncol. PMID 22128289